Regulator: SUB1 (SUB1 regulator of transcription)
Species: Homo sapiens
Database: CollecTRI2
Regulator class: transcription cofactor
Content: signed links from curated resources and from text mining of abstracts (ExTRI2); counts in brackets are statements of an increase or a decrease

Activated targets (17):
- HOXA3 (homeobox A3): ExTRI2; PMID 33683826
- VEGFC (vascular endothelial growth factor C): ExTRI2 (2 up, 0 down); PMID 26269750
- LHCGR (luteinizing hormone/choriogonadotropin receptor): ExTRI2 (8 up, 0 down); PMID 21193408, 30496042
- HIF1A (hypoxia inducible factor 1 subunit alpha): ExTRI2 (2 up, 0 down); PMID 31105996, 35319834
- IKZF1 (IKAROS family zinc finger 1): ExTRI2; PMID 33357426
- NHEJ1 (non-homologous end joining factor 1): ExTRI2 (6 up, 0 down); PMID 29522271, 25321468
- IRF1 (interferon regulatory factor 1): ExTRI2; PMID 34378353, 15893730
- VEGFD (vascular endothelial growth factor D): ExTRI2 (2 up, 0 down); PMID 26269750
- HSP90AB1 (heat shock protein 90 alpha family class B member 1): ExTRI2 (2 up, 0 down); PMID 34534637
- FLT4 (fms related receptor tyrosine kinase 4): ExTRI2; PMID 26269750
- VEGFA (vascular endothelial growth factor A): ExTRI2 (2 up, 0 down); PMID 35319834, 21212851
- FOS (Fos proto-oncogene, AP-1 transcription factor subunit): ExTRI2 (2 up, 0 down); PMID 19581295
- MYC (MYC proto-oncogene, bHLH transcription factor): ExTRI2 (3 up, 0 down); PMID 36642374, 30992017, 34534637
- HOXA-AS2 (HOXA cluster antisense RNA 2): ExTRI2; PMID 33683826
- NOS2 (nitric oxide synthase 2): ExTRI2 (4 up, 0 down); PMID 16003322, 11741883
- TP53 (tumor protein p53): ExTRI2 (5 up, 0 down); PMID 19038270, 31236588, 17785449, 24120868, 14966284, 17555406
- BAX (BCL2 associated X, apoptosis regulator): ExTRI2; PMID 17785449, 14966284

Repressed targets (2):
- IRF4 (interferon regulatory factor 4): ExTRI2; PMID 33357426
- RPA1 (replication protein A1): ExTRI2; PMID 22055186

Targets with no sign in the literature, given a positive sign by the database's default rules (11):
- ATG7 (autophagy related 7): ExTRI2; PMID 32420812, 32043463
- DFFA (DNA fragmentation factor subunit alpha): ExTRI2; PMID 19450442
- HOTTIP (HOXA distal transcript antisense RNA): ExTRI2; PMID 28384324
- SOX9 (SRY-box transcription factor 9): ExTRI2; PMID 34899911
- CDKN1A (cyclin dependent kinase inhibitor 1A): ExTRI2; PMID 17785449
- LGALS3 (galectin 3): ExTRI2; PMID 19450442
- TFAP2A (transcription factor AP-2 alpha): ExTRI2; PMID 14597399
- TAF7 (TATA-box binding protein associated factor 7): ExTRI2; PMID 15893730
- MDM2 (MDM2 proto-oncogene): ExTRI2; PMID 19450442
- MCL1 (MCL1 apoptosis regulator, BCL2 family member): ExTRI2; PMID 19450442
- HTT (huntingtin): ExTRI2; PMID 19450442
